MNXR198565: 6,7-dimethyl-8-ribityllumazine synthase

Reaction: 1-deoxy-L-glycero-tetrulose 4-phosphate (MNXM1102295) + 5-amino-6-(D-ribitylamino)uracil (MNXM1371813) = 6,7-dimethyl-8-(1-D-ribityl)lumazine (MNXM1364402) + H(+) (MNXM1) + phosphate (MNXM9) + 2 H2O (WATER)
Mass and charge balanced.
Compounds:
- 1-deoxy-L-glycero-tetrulose 4-phosphate (MNXM1102295; metacycM:DIHYDROXY-BUTANONE-P), C4H7O6P, charge -2, SMILES CC(=O)[C@H](O)COP(=O)([O-])[O-]
- 5-amino-6-(D-ribitylamino)uracil (MNXM1371813; chebi:15934), C9H16N4O6, charge 0, SMILES NC1=C(NC[C@H](O)[C@H](O)[C@H](O)CO)NC(=O)NC1=O
- 6,7-dimethyl-8-(1-D-ribityl)lumazine (MNXM1364402; chebi:58201), C13H17N4O6, charge -1, SMILES CC1=C(C)N(C[C@H](O)[C@H](O)[C@H](O)CO)C2=NC(=O)[N-]C(=O)C2=N1
- H(+) (MNXM1; mnx:PROTON), H, charge 1, SMILES [H+]
- phosphate (MNXM9; chebi:43474), HO4P, charge -2, SMILES [H]OP(=O)([O-])[O-]
- H2O (WATER; mnx:WATER), H2O, charge 0, SMILES [H]O[H]
EC numbers: 2.5.1.78 (6,7-dimethyl-8-ribityllumazine synthase)

The same reaction in each source database:
- MetaCyc LUMAZINESYN-RXN: 5-amino-6-(D-ribitylamino)uracil + 1-deoxy-L-glycero-tetrulose 4-phosphate => H+ + 6,7-dimethyl-8-(1-D-ribityl)lumazine + phosphate + 2 H2O
